Candidate Homo sapiens genes, from OCR of the figure and alias matching: ACLY, AACS, NSDHL, PMVK, LSS, FDPS, SQLE, PC, CRAT, FADS1, FADS2, FAS, ACE, GPAM, AGPAT3, DGAT1

Caption: Pathways for major lipid metabolism. A: cholesterol biosynthesis. B: triglyceride biosynthesis and fatty acid oxidation. Major metabolic enzymes and intermediates are shown. Genes identified by Affymetrix and confirmed by quantitative real-time PCR and/or Western blot analysis are shown in color. Upregulated genes were shown in red, and downregulated genes in green. Genes marked with * are under SREBP-1 regulation. Biological pathway analysis was performed by using GenMAPP Pathway (http://www.genmapp.org/).
Paper: Expression profiling of hepatic genes associated with lipid metabolism in nephrotic rats. Yunfeng Zhou, et al. Am J Physiol Renal Physiol. 2008 Sep;295(3):F662-F671. PMC2536868, F7
Pathway figure: Pathways for major lipid metabolism
